2,5-dichlorotoluene degradation (MetaCyc pathway)

8 reactions in ModelSEED biochemistry, ordered through shared intermediates.

1. NADH + O2 + H+ + 2,5-dichlorotoluene => NAD + 2,5-dichlorotoluene dihydrodiol
  RXN-10091.c, rxn20849
2. NAD + 2,5-dichlorotoluene dihydrodiol => NADH + H+ + 3,6-dichloro-4-methylcatechol
  RXN-10094.c, rxn20852
3. O2 + 3,6-dichloro-4-methylcatechol => 2 H+ + 2,5-dichloro-3-methyl-muconate
  RXN-10097.c, rxn20854
4. H+ + 2,5-dichloro-3-methyl-muconate <=> 2,5-dichloro-3-methyl-muconolactone
  RXN-10102.c, rxn20856
5. 2,5-dichloro-3-methyl-muconolactone <=> H+ + Cl- + 2-chloro-3-methyl-dienelactone
  RXN-10105.c, rxn20859
6. H+ + 2-chloro-3-methyl-maleylacetate => H2O + 2-chloro-3-methyl-dienelactone
  RXN-10108.c, rxn20860
7. 3,6-dichloro-3a-methyl-dihydro-3H-furo[3,2-b]furan-2,5-dione <=> 2 H+ + Cl- + 2-chloro-3-methyl-dienelactone
  unnamed reaction, rxn40839
8. 3,6-dichloro-3a-methyl-dihydro-3H-furo[3,2-b]furan-2,5-dione => H+ + 2,5-dichloro-3-methyl-muconolactone
  unnamed reaction, rxn47416

Classes: Dichlorotoluene Degradation; Chlorotoluene Degradation; Chloroaromatic Compound Degradation; Chlorinated Compound Degradation; Aromatic Compound Degradation; Degradation/Utilization/Assimilation